Organism: Rattus norvegicus
Source: CORUM
Cell line: brain
Purification: coimmunoprecipitation
Reference: PMID 16102532

Subunits (3):
- Ap2b1 (adaptor related protein complex 2 subunit beta 1): AP-2 complex subunit beta
- Gria2 (glutamate ionotropic receptor AMPA type subunit 2): Glutamate receptor 2
- Hpca (hippocalcin): Neuron-specific calcium-binding protein hippocalcin

Complex: Hippocalcin-beta2-adaptin-Glur2 complex, Ca(2+) dependent
The authors describe that in neurons the hippocalcin-AP2 complex binds TfR in a Ca(2+)-independent manner, whereas the complex only binds to AMPARs, like Glur2 in the presence of Ca(2+). Since there is no direct interaction between hippocalcin and GluR2/3, the data indicate that hippocalcin complexes with AMPARs via its interaction with AP2. Hippocalcin binds the beta-2-adaptin subunit of the AP2 adaptor complex. The authors state that beta2-adaptin is part of AP2 complex, described in PMID:12086608.
Functions: calcium ion binding; endocytosis; synaptic transmission; plasma membrane
